Regulon: BglR regulon
Species: Shewanella woodyi ATCC 51908
Database: RegPrecise 3
Biological process: Beta-glucosides utilization
Effector: Beta-glucoside
Regulator family: LacI
Regulator locus tag: Swoo_1145
Regulog: BglR - Shewanellaceae
Regulator type: Transcription factor
Regulation mode: repressor
Size: 7 genes in 3 operons
Method: comparative genomics reconstruction; positions are relative to the first gene's start codon

Regulated operons:
Operon bglA1-bglT-bglR
  Site: GATGTAAGCGCTTTCATT at -199 (score 6.4)
  bglA1 (Swoo_1147): Cytoplasmic beta-glucosidase (EC 3.2.1.21)
  bglT (Swoo_1146): Predicted beta-glucoside transporter, GPH family
  bglR (Swoo_1145): Transcriptional regulator of beta-glucosides utilization, LacI family
Operon glcP-bglA2-glk
  Site: AATGAAAGCGCTTACATC at -127 (score 6.4)
  glcP (Swoo_1148): Predicted glucose transporter in beta-glucoside utilization gene cluster
  bglA2 (Swoo_1149): Periplasmic beta-glucosidase (EC 3.2.1.21)
  glk (Swoo_1150): Glucokinase, ROK family (EC 2.7.1.2)
Operon omp(Bgl)
  Site: AATGTAAGCGCTTACAAT at -109 (score 6.5)
  omp(Bgl) (Swoo_1144): Predicted beta-glucoside specific TonB-dependent outer membrane receptor
